MNXR176449: RXN-12560.c

Reaction: 3-oxopentanoyl-CoA (MNXM1101900) + NADP(+) (MNXM5) = (3R)-3-hydroxypentanoyl-CoA (MNXM1101910) + NADPH (MNXM738702)
Not balanced or not checked.
Compounds:
- 3-oxopentanoyl-CoA (MNXM1101900; metacycM:CPD-13534), C26H38N7O18P3S, charge -4, SMILES CCC(=O)CC(=O)SCCNC(=O)CCNC(=O)[C@H](O)C(C)(C)COP(=O)([O-])OP(=O)([O-])OC[C@H]1O[C@@H](N2C=NC3=C2N=CN=C3N)[C@H](O)[C@@H]1OP(=O)([O-])[O-]
- NADP(+) (MNXM5; chebi:58349), C21H25N7O17P3, charge -3, SMILES NC(=O)C1=CC=C[N+]([C@@H]2O[C@H](COP(=O)([O-])OP(=O)([O-])OC[C@H]3O[C@@H](N4C=NC5=C4N=CN=C5N)[C@H](OP(=O)([O-])[O-])[C@@H]3O)[C@@H](O)[C@H]2O)=C1
- (3R)-3-hydroxypentanoyl-CoA (MNXM1101910; chebi:138587), C26H40N7O18P3S, charge -4, SMILES CC[C@@H](O)CC(=O)SCCNC(=O)CCNC(=O)[C@H](O)C(C)(C)COP(=O)([O-])OP(=O)([O-])OC[C@H]1O[C@@H](N2C=NC3=C2N=CN=C3N)[C@H](O)[C@@H]1OP(=O)([O-])[O-]
- NADPH (MNXM738702; chebi:57783), C21H26N7O17P3, charge -4, SMILES NC(=O)C1=CN([C@@H]2O[C@H](COP(=O)([O-])OP(=O)([O-])OC[C@H]3O[C@@H](N4C=NC5=C4N=CN=C5N)[C@H](OP(=O)([O-])[O-])[C@@H]3O)[C@@H](O)[C@H]2O)C=CC1
EC numbers: 1.1.1.36 (acetoacetyl-CoA reductase)

The same reaction in each source database:
- ModelSEED rxn23002 (RXN-12560.c): NADP + 3 H+ + beta-ketovaleryl-CoA = NADPH + (R)-3-hydroxyvaleryl-CoA
